Pathway figure: Proposed regulation of the Cbr/Crc system in a P
Paper: Pseudomonas donghuensis HYS virulence towards Caenorhabditis elegans is regulated by the Cbr/Crc system. Guanfang Xie, et al. Sci Rep. 2019;9:8772. PMC6584532, F6

Caption: Proposed regulation of the Cbr/Crc system in a P. donghuensis HYS-C. elegans slow-killing assay. Under normal conditions, CbrA functions through CbrB to promote the transcription of crcZ and crcY. The small RNAs CrcZ and CrcY bind to the Crc protein to inhibit its binding to virulence-related genes. Thus, the P. donghuensis HYS strain exhibits virulence characteristics. When encountering C. elegans, P. donghuensis HYS virulence may trigger a host response through the PMK-1/p38 MAPK innate immune pathway.
